Netarsudil (USAN/INN)
KEGG drug D11030

Properties:
* Formula: C28H27N3O3
* Exact mass: 453.2052
* Mol weight: 453.5323

Efficacy:
* Antiglaucoma, Rho-associated kinase inhibitor

Targets:
* ROCK

Pathways of the targets:
* cGMP-PKG signaling pathway (hsa04022)
* Vascular smooth muscle contraction (hsa04270)

Classification:
* Anatomical Therapeutic Chemical (ATC) classification > S SENSORY ORGANS > S01 OPHTHALMOLOGICALS > S01E ANTIGLAUCOMA PREPARATIONS AND MIOTICS > S01EX Other antiglaucoma preparations > S01EX05 Netarsudil
* Target-based classification of drugs > Protein kinases > Serine/threonine kinases > AGC group > ROCK

Comment:
* ATC code: S01EX05
* Chemical structure group: DG02692
* Product (DG02692): D11031<US>
* Product (mixture): D11558<US>

Cross-references:
* CAS: 1254032-66-0
* PubChem: 350078349
* ChEMBL: CHEMBL4594250
